Pathway figure: Atractylenolide III Ameliorates Bile Duct Ligation-Induced Liver Fibrosis by Inhibiting the PI3K/AKT Pathway and Regulating Glutamine Metabolism
Paper: Atractylenolide III Ameliorates Bile Duct Ligation-Induced Liver Fibrosis by Inhibiting the PI3K/AKT Pathway and Regulating Glutamine Metabolism. Yan Wang, et al. Molecules. 2023 Jul;28(14):5504. PMC10383814, F9
Automatic matches of the figure's words to Homo sapiens gene names (unchecked): AKT1, AKT2, AKT3, PIK3CA, PIK3CB, PIK3CD, PIK3CG, PIK3R3, PIK3R4, PIK3R5, PIK3R6, PIK3R1, PIK3R2, COL1A1, ACTA1, GLS

Caption: ATL III affects ECM synthesis through the PI3K/AKT signaling pathway, regulates glutamine metabolism to inhibit GLS1, and improves metabolic disorders, thereby ameliorating liver fibrosis.
